A compound

Properties
* Formula: C23H18N2O5
* Exact mass: 402.1216
* Mol weight: 402.40

The compound described above: Saphenamycin
KEGG compound C12311

Cross-references
* CAS: 83198-27-0
* PubChem: 582702
* ChEBI: 32119
* KNApSAcK: C00018470
* J-GLOBAL: J92.590J
